Ethylenzene (cpd04383) in ModelSEED biochemistry

formula C8H10, charge 0, mass 106.0; SMILES CCc1ccccc1; InChIKey YNQLUTRBYVCPMQ-UHFFFAOYSA-N

Synonyms: Aethylbenzol; Ethylbenzene; Ethylbenzol; PHENYLETHANE; Phenylethane; alpha-methyltoluene; ethylbenzene

KEGG C07111; MetaCyc ETHYLBENZENE; ChEBI 16101

Consumed in:
- Ethylenzene <=> 2 H+ + Styrene (rxn03724, EC 1.14.12.12)
- O2 + 2 Ethylenzene => 2 1-Phenylethanol (rxn03725, EC 1.14.12.12)
- NADH + O2 + H+ + Ethylenzene => NAD + cis-1,2-Dihydro-3-ethylcatechol (rxn03740, EC 1.14.12.-)
- H2O + Ethylenzene <=> 2 H+ + 1-Phenylethanol (rxn03787, EC 1.17.-.-)
- O2 + 2 Ethylenzene => 2 (S)-1-Phenylethanol (rxn06913, EC 1.14.12.12)
- H2O + Ethylenzene + A <=> (S)-1-Phenylethanol + AH2 (rxn06960, EC 1.17.99.2)
- NADH + O2 + H+ + Ethylenzene => H2O + NAD + (S)-1-Phenylethanol (rxn11656, EC 1.14.12.12)
- H2O + Ethylenzene <=> 2 H+ + (S)-1-Phenylethanol (rxn15540, EC 1.17.-.-)
- H2O + Ethylenzene + Acceptor <=> (S)-1-Phenylethanol + Donor-H2 (rxn23312, EC 1.17.99.2)
- H2O + Ethylenzene + Sulfur-Acceptors <=> 2 H+ + (S)-1-Phenylethanol + Donor-H2 (rxn49171)